# Osmolarity two-component system protein SSK1 (SSK1, YLR006C, UniProt Q07084)

Organism: Saccharomyces cerevisiae S288C
General function: positive regulation of protein autophosphorylation
Specific function: Final receptor of the SLN1-YPD1-SSK1 two-component regulatory system, which controls activity of the HOG1 pathway in response to changes in the osmolarity of the extracellular environment. Under normal osmotic conditions, maintained in a phosphorylated and inactive state by the phosphorelay intermediate protein YPD1. Under conditions of high osmolarity, the histidine kinase SLN1 is no longer active and the unphosphorylated form of SSK1 interacts with and activates SSK2 and SSK22, two MAPKKKs that further stimulate the PBS2-HOG1 MAPKK-MAPK cascade. Unphosphorylated SSK1 is subsequently degraded by the UBC7-dependent ubiquitin-proteasome system to down-regulate the HOG1 pathway after completion of the osmotic adaptation.

## Gene Ontology
Function: protein kinase activator activity; activation of MAPKKK activity involved in osmosensory signaling pathway; positive regulation of protein autophosphorylation; cytoplasm; positive regulation of actin cytoskeleton reorganization; phosphorelay response regulator activity; osmosensory signaling via phosphorelay pathway; mitogen-activated protein kinase kinase kinase binding; protein homodimerization activity